A biochemical reaction

## Equation
Retinal <=> 11-cis-Retinal

## Compounds
  Retinal (C00376, C20H28O)
  11-cis-Retinal (C02110, C20H28O)

## Substrate-product pairs
  Retinal / 11-cis-Retinal (RC00650)

## Pathways
  Metabolic pathways (map01100)

The reaction described above: all-trans-retinal 11-cis-trans-isomerase
KEGG reaction R02126
